Creatine
Danio rerio, Comparative Toxicogenomics Database, MeSH D003401

Effects on cell and tissue processes:
- [4-bromo-2-(4-chlorophenyl)-5-(trifluoromethyl)-1H-pyrrole-3-carbonitrile affects amino acid biosynthetic process] which results in decreased abundance of Creatine, in Embryo, Nonmammalian (PMID 33027873)
- [azo rubin S affects creatine metabolic process] which results in decreased abundance of Creatine, in Embryo, Nonmammalian (PMID 35146542)
- [epoxiconazole affects creatine metabolic process] which affects the abundance of Creatine, in Tissues (PMID 28601015)
- [prothioconazole affects regulation of cellular amino acid metabolic process] which results in increased abundance of Creatine, in Embryo, Nonmammalian (PMID 31574395)
